Reaction: 24 CMP + Anteisopentadecanoyllipoteichoic acid (n=24), linked, unsubstituted = Diglucosyl-1,2 dianteisopentadecanoylglycerol + 24 CDP-glycerol
Not balanced or not checked.
Compounds:
- CMP (MNXM1103302; chebi:60377), C9H12N3O8P, charge -2, SMILES NC1=NC(=O)N([C@@H]2O[C@H](COP(=O)([O-])[O-])[C@@H](O)[C@H]2O)C=C1
- Anteisopentadecanoyllipoteichoic acid (n=24), linked, unsubstituted (MNXM5623; seedM:cpd15753)
- Diglucosyl-1,2 dianteisopentadecanoylglycerol (MNXM6241; seedM:cpd15735)
- CDP-glycerol (MNXM740148; chebi:58311), C12H19N3O13P2, charge -2, SMILES NC1=NC(=O)N([C@@H]2O[C@H](COP(=O)([O-])OP(=O)([O-])OC[C@H](O)CO)[C@@H](O)[C@H]2O)C=C1

The same reaction in each source database:
- ModelSEED: 24 CDPglycerol + Diglucosyl-1,2 dianteisopentadecanoylglycerol = 24 CMP + 24 H+ + Anteisopentadecanoyllipoteichoic acid (n=24), linked, unsubstituted

Names: anteisopentadecanoyl-lipoteichoic acid synthesis (n=24), linked, unsubstituted; teichoic acid poly(glycerol phosphate) polymerase
EC numbers: 2.7.8.12 (teichoic acid poly(glycerol phosphate) polymerase)
Source identifiers: ModelSEED rxn10296
MetaNetX MNXR136292
